# PdxR regulon

Organism: Staphylococcus haemolyticus JCSC1435
Source: RegPrecise 3
Regulator type: Transcription factor
Regulation mode: activator
Size: 2 genes in 1 operons
Method: comparative genomics reconstruction; positions are relative to the first gene's start codon

Regulated operons:
Operon pdxS-pdxT
  Site: ACTGACCC-(16)-ATTGTACC-(7)-ATATCAGT at -93 (score 10.7)
  pdxS (SH2490): Pyridoxine biosynthesis glutamine amidotransferase, synthase subunit (EC 2.4.2.-)
  pdxT (SH2489): Pyridoxine biosynthesis glutamine amidotransferase, glutaminase subunit (EC 2.4.2.-)

Biological process: Pyridoxine biosynthesis
Effector: Pyridoxal-5-phosphate
Regulator family: GntR/MocR
Regulator locus tag: SH2491
Regulog: PdxR - Staphylococcaceae
